EC 2.1.1.232: naringenin 7-O-methyltransferase (BRENDA)
Reaction: S-adenosyl-L-methionine + (2S)-naringenin = S-adenosyl-L-homocysteine + (2S)-sakuranetin
Class: Transferases > Transferring one-carbon groups > Methyltransferases
Synonyms: 7-O-methyltransferase, naringenin O-methyltransferase, NOMT, S-adenosyl-L-methionine naringenin 7-O-methyltransferase, SaOMT
MetaCyc pathways: sakuranetin biosynthesis

Rakwal, R.; Hasegawa, M.; Kodama, O. A methyltransferase for synthesis of the flavanone phytoalexin sakuranetin in rice leaves (1996), Biochem. Biophys. Res. Commun., 222, 732-735.
Organisms: Oryza sativa, Oryza sativa L. Hitomebore
Natural substrates and products: S-adenosyl-L-methionine + (2S)-5,7,4'-trihydroxyflavanone -> S-adenosyl-L-homocysteine + (2S)-5,4'-dihydroxy-7-methoxyflavanone (i.e. (2S)-naringenin. The enzyme catalyzes the terminal step in the biosynthesis of the flavanone sakuranetin, the major phytoalexin produced by Oryza sativa that is involved in defense related response; product: i.e. (2S)-sakuranetin) [Oryza sativa, Oryza sativa L. Hitomebore]
Substrates and products: no activity with 5,7,4'-trihydroxyisoflavone (genistein), 7,4'-dihydroxyisoflavone (daidzein) and 5,4'-dihydroxy-7-methoxyflavanone (sakuranetin) [Oryza sativa, Oryza sativa L. Hitomebore]; S-adenosyl-L-methionine + (2S)-5,7,4'-trihydroxyflavanone -> S-adenosyl-L-homocysteine + (2S)-5,4'-dihydroxy-7-methoxyflavanone (i.e. (2S)-naringenin; product: i.e. (2S)-sakuranetin) [Oryza sativa, Oryza sativa L. Hitomebore]; S-adenosyl-L-methionine + 3',4',5,7-tetrahydroxyflavanone -> S-adenosyl-L-homocysteine + 3,4',5-trihydroxy-7-methoxyflavanone (i.e. luteolin, 767% of the activity with naringenin, crude enzyme preparation) [Oryza sativa, Oryza sativa L. Hitomebore]; S-adenosyl-L-methionine + 5,7,4'-trihydroxyflavone -> S-adenosyl-L-homocysteine + 5,4'-dihydroxy-7-methoxyflavone (i.e. apigenin, 98% of the activity with naringenin, crude enzyme preparation; product: i.e. genkwanin) [Oryza sativa, Oryza sativa L. Hitomebore]
Function: physiological function (the enzyme catalyzes the terminal step in the biosynthesis of the flavanone sakuranetin, the major phytoalexin produced by Oryza sativa that is involved in defense related response) [Oryza sativa]
Expression: up-regulated (increases upon irradiation with UV light) [Oryza sativa]
Source tissue: leaf (irradiated with short wave UV light. NO activity in healthy rice leaves) [Oryza sativa]

Tamogami, S.; Rakwal, R.; Kodama, O. Phytoalexin production by amino acid conjugates of jasmonic acid through induction of naringenin-7-O-methyltransferase, a key enzyme on phytoalexin biosynthesis in rice (Oryza sativa L.) (1997), FEBS Lett., 401, 239-242.
Organisms: Oryza sativa, Oryza sativa Nipponbare
Natural substrates and products: S-adenosyl-L-methionine + (2S)-5,7,4'-trihydroxyflavanone -> S-adenosyl-L-homocysteine + (2S)-5,4'-dihydroxy-7-methoxyflavanone (i.e. (2S)-naringenin. Key enzyme of sakuranetin biosynthesis; product: i.e. (2S)-sakuranetin) [Oryza sativa, Oryza sativa Nipponbare]
Substrates and products: S-adenosyl-L-methionine + (2S)-5,7,4'-trihydroxyflavanone -> S-adenosyl-L-homocysteine + (2S)-5,4'-dihydroxy-7-methoxyflavanone (i.e. (2S)-naringenin; product: i.e. (2S)-sakuranetin) [Oryza sativa, Oryza sativa Nipponbare]
Function: physiological function (key enzyme of sakuranetin biosynthesis) [Oryza sativa]
Expression: up-regulated (induction of naringenin 7-O-methyltransferase by amino acid conjugates of jasmonic acid. The (-)-phenylalanine conjugate, one of the active compounds, is characterized by high activity for enzyme induction and low phytotoxicity against rice growth. Both (+)-enantiomers of the conjugates and free amino acids do not show any activity. The amino acid conjugate of jasmonic acid is speculated to be the later component in the signaling transduction chain in stressed rice plants) [Oryza sativa]

Rakwal R, Agrawal GK, Yonekura M, Kodama O. Naringenin 7-O-methyltransferase involved in the biosynthesis of the flavanone phytoalexin sakuranetin from rice (Oryza sativa L.) (2000), Plant Sci., 155, 213-221.
Organisms: Oryza sativa, Oryza sativa L. Hitomebore
Natural substrates and products: S-adenosyl-L-methionine + (2S)-5,7,4'-trihydroxyflavanone -> S-adenosyl-L-homocysteine + (2S)-5,4'-dihydroxy-7-methoxyflavanone (i.e. (2S)-naringenin. The enzyme is involved in the biosynthesis of the flavanone phytoalexin sakuranetin. Plants possess inducible defence mechanisms against pathogen attack that include the production of phytoalexins; product: i.e. (2S)-sakuranetin. The product of the reaction, sakuranetin is a major rice phytoalexin accumulating both in ultraviolet irradiated and blast infected as well as in copper chloride or jasmonic acid, treated rice leaves) [Oryza sativa, Oryza sativa L. Hitomebore]
Substrates and products: no activity with 3,5,7,4'-tetrahydroxyflavanone (kaempferol), 5,7,4'-trihydroxyisoflavone (genistein), 7,4'-dihydroxyisoflavone (daidzein), 5,4'-dihydroxy-7-methoxyflavanone (sakuranetin), or 3,4-dihydroxycinnamic acid (caffeic acid) [Oryza sativa, Oryza sativa L. Hitomebore]; S-adenosyl-L-methionine + (2S)-5,7,4'-trihydroxyflavanone -> S-adenosyl-L-homocysteine + (2S)-5,4'-dihydroxy-7-methoxyflavanone (i.e. (2S)-naringenin; product: i.e. (2S)-sakuranetin) [Oryza sativa, Oryza sativa L. Hitomebore]; S-adenosyl-L-methionine + 3',4',5,7-tetrahydroxyflavanone -> S-adenosyl-L-homocysteine + 3,4',5-trihydroxy-7-methoxyflavanone (i.e. luteolin, 148% of the activity with naringenin) [Oryza sativa, Oryza sativa L. Hitomebore]; S-adenosyl-L-methionine + 5,7,4'-trihydroxyflavone -> S-adenosyl-L-homocysteine + 5,4'-dihydroxy-7-methoxyflavone (i.e. apigenin, 81% of the activity with naringenin; product: i.e. genkwanin) [Oryza sativa, Oryza sativa L. Hitomebore]
Inhibitors (-): Ba2+ (5 mM, 60% inhibition) [Oryza sativa]; Ca2+ (5 mM, 63% inhibition) [Oryza sativa]; Cd2+ (5 mM, complete inhibition) [Oryza sativa]; Co2+ (5 mM, 39% inhibition) [Oryza sativa]; Cu2+ (5 mM, complete inhibition) [Oryza sativa]; EDTA (10 mM, 31% inhibition) [Oryza sativa]; Hg2+ (5 mM, complete inhibition) [Oryza sativa]; Mg2+ (5 mM, 40% inhibition) [Oryza sativa]; Mn2+ (5 mM, complete inhibition) [Oryza sativa]; Ni2+ (5 mM, complete inhibition) [Oryza sativa]; Zn2+ (5 mM, complete inhibition) [Oryza sativa]
Function: physiological function (the enzyme is involved in the biosynthesis of the flavanone phytoalexin sakuranetin. Plants possess inducible defence mechanisms against pathogen attack that include the production of phytoalexins. The product of the reaction, sakuranetin is a major rice phytoalexin accumulating both in ultraviolet irradiated and blast infected as well as in copper chloride or jasmonic acid, treated rice leaves) [Oryza sativa]
Expression: up-regulated (the enzyme is induced by UV irradiation, jasmonic acid and CuCl2 (weak)) [Oryza sativa]
Source tissue: leaf (UV-irradiated) [Oryza sativa]
Subunits: monomer (1 * 41000, SDS-PAGE) [Oryza sativa]
Molecular weight: 38000 Da (gel filtration) [Oryza sativa]; 41000 Da (1 * 41000, SDS-PAGE) [Oryza sativa]
pH optimum: 7.5-9 (Tris-HCl buffer) [Oryza sativa]; 8-10 (glycine-NaOH buffer) [Oryza sativa]
Stability: after affinity chromatography, the enzyme becomes labile, losing almost all activity after 24 h storage at 4°C or at -20°C [Oryza sativa]; enzyme preparation after gel filtration retains more than 50% of its activity after 2 weeks at -20°C [Oryza sativa]
Storage: -20°C, enzyme in crude homogenates is stable for over 1 month [Oryza sativa]
Names used: NOMT [Oryza sativa]

Nakazato, Y.; Tamogami, S.; Kawai, H.; Hasegawa, M.; Kodama, O. Methionine-induced phytoalexin production in rice leaves (2000), Biosci. Biotechnol. Biochem., 64, 577-583.
Organisms: Oryza sativa
Activators (+): application of methionine on wounded rice leaf stimulates naringenin 7-O-methyltransferase activity. The induction pathway is not regulated by ethylene or jasmonic acid
Source tissue: leaf (application of methionine on wounded rice leaf stimulates naringenin 7-O-methyltransferase activity)

Malla, S.; Koffas, M.A.; Kazlauskas, R.J.; Kim, B.G. Production of 7-O-methyl aromadendrin, a medicinally valuable flavonoid, in Escherichia coli (2012), Appl. Environ. Microbiol., 78, 684-694.
Organisms: Streptomyces avermitilis, Streptomyces avermitilis MA-4680
Protein: SAVERM_2382 (Q79ZE8) (SAVERM_2382 (Q79ZE8): 7-O-methyltransferase; gene SaOMT or SAV_2382) [Streptomyces avermitilis]; SAVERM_2382 (Q79ZE8) [Streptomyces avermitilis MA-4680]
Natural substrates and products: S-adenosyl-L-methionine + (2S)-naringenin -> S-adenosyl-L-homocysteine + (2S)-sakuranetin [Streptomyces avermitilis, Streptomyces avermitilis MA-4680]; S-adenosyl-L-methionine + dihydrokaempferol -> S-adenosyl-L-homocysteine + 7-O-methyl aromadendrin (product: 7-O-methyl aromadendrin is an aglycone moiety of one of the important flavonoid-glycosides found in several plants with various medicinal applications) [Streptomyces avermitilis, Streptomyces avermitilis MA-4680]
Cofactors: S-adenosyl-L-methionine [Streptomyces avermitilis]
Variants: the recombinant SaOMT is used for 7-O-methylation of naringenin in recombinantly engineered production of 7-O-methyl aromadendrin via sakuranetin from 4-coumaric acid in Escherichia coli, overview [Streptomyces avermitilis]; production of 7-O-methyl aromadendrin in Escherichia coli strain BL21(DE3) recombinantly expressing the genes of several origins encoding enzymes 4-coumaratecoenzyme A ligase from Petroselinum crispum, chalcone synthase from Petunia hybrida, and chalcone flavanone isomerase from Medicago sativa to produce (2S)-naringenin, and further genes encoding flavanone-3-hydroxylase from Arabidopsis thaliana and the 7-O-methyltransferase from Streptomyces avermitilis to transform (2S)-naringenin into 7-O-methyl aromadendrin via dihydrokaempferol and (2S)-sakuranetin, method and pathway, overview [Streptomyces avermitilis]
Cloning: subcloning in Escherichia coli strain DH5alpha, recombinant expression in Arabidopsis thaliana [Streptomyces avermitilis]
Application: synthesis (the recombinant SaOMT is used for 7-O-methylation of naringenin in recombinantly engineered production of 7-O-methyl aromadendrin, which is important in medicinal applications, via sakuranetin from 4-coumaric acid in Escherichia coli, overview) [Streptomyces avermitilis]
Names used: 7-O-methyltransferase [Streptomyces avermitilis]; SaOMT [Streptomyces avermitilis]

Shimizu, T.; Lin, F.; Hasegawa, M.; Nojiri, H.; Yamane, H.; Okada, K. The potential bioproduction of the pharmaceutical agent sakuranetin, a flavonoid phytoalexin in rice (2012), Bioengineered, 3, 352-357.
Organisms: Oryza sativa
Protein: gene Os12g0240900
Natural substrates and products: S-adenosyl-L-methionine + (2S)-naringenin -> S-adenosyl-L-homocysteine + (2S)-sakuranetin
Cofactors: S-adenosyl-L-methionine
Function: physiological function (Sakuranetin is a the major flavonoid phytoalexin in rice, and is useful as plant antibiotic and pharmaceutical agent)
Expression: up-regulated (gene Os12g0240900 expression is inducible by CuCl2, jasmonic acid, and phytopathogenic infection)
Source tissue: leaf
Cloning: gene Os12g0240900, DNA and amino acid sequence determination and analysis
Purification: purification of native enzyme 400fold from caffeic acid 3-O-methyltransferase-deficient mutant rice plant leaves
Names used: NOMT

Shimizu, T.; Lin, F.; Hasegawa, M.; Okada, K.; Nojiri, H.; Yamane, H. Purification and identification of naringenin 7-O-methyltransferase, a key enzyme in biosynthesis of flavonoid phytoalexin sakuranetin in rice (2012), J. Biol. Chem., 287, 19315-19325.
Organisms: Oryza sativa
Protein: OsNOMT (I2FFE9) (var. japonica and cv. Nipponbare, gene Os12g0240900)
Natural substrates and products: S-adenosyl-L-methionine + (2S)-naringenin -> S-adenosyl-L-homocysteine + (2S)-sakuranetin
Substrates and products: the enzyme is also active on kaempferol, apigenin, luteolin, liquiritigenin, and quercetin; S-adenosyl-L-methionine + (2S)-naringenin -> S-adenosyl-L-homocysteine + (2S)-sakuranetin (product: mass spectrometric and chiral analysis of sakuranetin product)
Cofactors: S-adenosyl-L-methionine
KM: kinetic analysis, overview; 0.0019 mM for (2S)-naringenin (pH 8.5, 30°C, purified recombinant GST-tagged NOMT)
kcat: 25 s-1 for (2S)-naringenin (pH 8.5, 30°C, purified recombinant GST-tagged NOMT)
Specific activity: 0.0036 µmol/min/mg (purified NOMT, pH 8.5, 28°C)
Function: metabolism (naringenin 7-O-methyltransferase is a key enzyme in biosynthesis of flavonoid phytoalexin sakuranetin in rice); sakuranetin has anti-inflammatory activity, anti-mutagenic activity, anti-pathogenic activities against Helicobacter pylori, Leishmania, and Trypanosoma and contributes to the maintenance of glucose homeostasis in animals; physiological function (naringenin 7-O-methyltransferase is a key enzyme in biosynthesis of major flavonoid phytoalexin sakuranetin in rice, sakuranetin is a useful compound as a plant antibiotic and a potential pharmaceutical agent)
Expression: up-regulated (enzyme expression is inducible by by ultraviolet irradiation, CuCl2 treatment, jasmonic acid treatment, and infection by phytopathogens, e.g. fungus Magnaporthe oryzae)
Source tissue: leaf
pH optimum: 8.5 (assay at)
Temperature optimum: 28-30 °C (assay at)
Cloning: gene Os12g0240900, DNA and amino acid sequence determination and analysis, expression of GST-tagged NOMT in Escherichia coli strain Rosetta II (DE3)
Purification: purification of native enzyme 400fold from caffeic acid 3-O-methyltransferase-deficient oscomt1 mutant rice plant leaves induced with UV-light by ammonium sulfate fractionation and adenosine affinity chromatography, recombinant GST-tagged NOMT from Escherichia coli strain Rosetta II (DE3) by glutathione affinity chromatography and ultrafiltration
Names used: NOMT

Kim, M.; Kim, B.; Ahn, J. Biosynthesis of bioactive O-methylated flavonoids in Escherichia coli (2013), Appl. Microbiol. Biotechnol., 97, 7195-7204.
Organisms: Oryza sativa
Protein: Os12g0240900 (Q0IP69) (cv. Nakdong, gene NOMT-2)
Natural substrates and products: S-adenosyl-L-methionine + (2S)-naringenin -> S-adenosyl-L-homocysteine + (2S)-sakuranetin (reaction of NOMT)
Cofactors: S-adenosyl-L-methionine
Function: metabolism (the enzyme catalyzes the last step in the biosynthesis of the bioactive flavonoid sakuranetin, biosynthetic pathway starting with glucose, overview)
Cloning: gene Os12g0240900, DNA and amino acid sequence determination and analysis, recombinant expression in Escherichia coli, functional coexpression of plant enzymes, e.g. 4-coumaroyl-CoA ligase and chalcone synthase, of different origins catalyzing steps in flavonoid biosynthesis pathways for production of naringenin from p-coumaric acid and synthesis of ponciretin and sakuranetin from naringenin in engineered and transformed Escherichia coli strain BL21(DE3)
Names used: naringenin O-methyltransferase; NOMT

Yamane, H. Biosynthesis of phytoalexins and regulatory mechanisms of it in rice (2013), Biosci. Biotechnol. Biochem., 77, 1141-1148.
Organisms: Oryza sativa
Protein: Os12g0240900 (Q0IP69) (gene OsNOMT)
Natural substrates and products: S-adenosyl-L-methionine + (2S)-naringenin -> S-adenosyl-L-homocysteine + (2S)-sakuranetin
Cofactors: S-adenosyl-L-methionine (dependent on)
Function: metabolism (the key enzyme produces the rice flavonoid phytoalexin sakuranetin, the enzyme catalyzes the last step in sakuranetin biosynthesis, rice phytoalxin and diterpenoid metabolism, overview); physiological function (te enzyme is required for biosynthesis of sakuranetin, a phytoalexin in rice, enzyme upregulation might lead to increased plant pathogen resistance)
Expression: up-regulated (the transcription of gene Os12g0240900 and enzyme expression is induced by jasmonic acid in rice leaves)
Source tissue: leaf
Cloning: gene Os12g0240900 or NOMT
Purification: native enzyme over 400fold from Oscomt1 mutant rice leaves
Names used: NOMT; S-adenosyl-L-methionine naringenin 7-O-methyltransferase

Hasegawa, M.; Mitsuhara, I.; Seo, S.; Okada, K.; Yamane, H.; Iwai, T.; Ohashi, Y. Analysis on blast fungus-responsive characters of a flavonoid phytoalexin sakuranetin; accumulation in infected rice leaves, antifungal activity and detoxification by fungus (2014), Molecules, 19, 11404-11418.
Organisms: Oryza sativa
Protein: Os12g0240900 (Q0IP69) (susceptible N and resistant IL7 rice cultivars, from Nipponbare, gene OsNOMT)
Natural substrates and products: S-adenosyl-L-methionine + (2S)-naringenin -> S-adenosyl-L-homocysteine + (2S)-sakuranetin
Cofactors: S-adenosyl-L-methionine
Function: metabolism (the enzyme catalyzes the last step in sakuranetin biosynthesis, induced expression of a phytoalexin biosynthesis gene OsNOMT for naringenin 7-O-methyltransferase is found before accumulation of sakuranetin in both cultivars); physiological function (the key enzyme produces the rice flavonoid phytoalexin sakuranetin for resistance against blast fungus infection. The concentration of sakuranetin accumulated in infected regions in the resistant rice line is effective enough to restrict the fungus, while that in susceptible rice is too low for it. Blast fungus converts sakuranetin to less toxic compounds)
Expression: up-regulated (blast fungus infection induces the enzyme and phytoalexin sakuranetin production in rice, overview)
Source tissue: leaf; seedling

Kim, B. Biosynthesis of bioactive isokaemferide from naringenin in Escherichia coli (2019), J. Appl. Biol. Chem., 62, 1-6 .
Organisms: Oryza sativa
Protein: cv. Nakdong
Substrates and products: S-adenosyl-L-methionine + (2S)-naringenin -> S-adenosyl-L-homocysteine + (2S)-sakuranetin
Application: synthesis (production of sakuranetin (7-O-methylnaringenin) and ponciretin (4-O-methylnaringenin) in Escherichia coli by reconstruction of the naringenin biosynthesis pathway. Engineering the shikimic acid pathway, and overexpression of several genes for the biosynthesis of ponciretin and sakuranetin such as tyrosine ammonia lyase, 4-coumaroyl CoA ligase, chalcone synthase, and O-methyltransferase and deletion of isocitrate dehydrogenase finally gives ponciretin and sakuranetin from glucose in Escherichia coli at the concentration of 42.5 mg/l and 40.1 mg/l, respectively)

Lee, D.; Park, H.L.; Lee, S.W.; Bhoo, S.H.; Cho, M.H. Biotechnological production of dimethoxyflavonoids using a fusion flavonoid O-methyltransferase possessing both 3- and 7-O-methyltransferase activities (2017), J. Nat. Prod., 80, 1467-1474 .
Organisms: Solanum lycopersicum
Variants: construction of a multifunctional flavonoid O-methyltransferase fusing tomato 3'-O-methyltransferase OMT3 and Oryza sativa naringenin 7-O-methyltransferase NOMT. The OMT3/NOMT fusion enzyme possesses both 3'- and 7-OMT activities to diverse flavonoid substrates, which are comparable to those of individual OMT3 and NOMT. The OMT3/OsNOMT enzyme also shows 3'- and 7-OMT activity for 7- or 3'-O-methylflavonoids, respectively. The biotransformation of the flavonoids quercetin, luteolin, eriodictyol, and taxifolin using OMT3/NOMT-transformed Escherichia coli generates corresponding di-O-methylflavonoids, rhamnazin, velutin, 3',7-di-O-methyleriodictyol, and 3',7-di-Omethyltaxifolin, respectively

Murata, K.; Kitano, T.; Yoshimoto, R.; Takata, R.; Ube, N.; Ueno, K.; Ueno, M.; Yabuta, Y.; Teraishi, M.; Holland, C.; Jander, G.; Okumoto, Y.; Mori, N.; Ishihara, A. Natural variation in the expression and catalytic activity of a naringenin 7-O-methyltransferase influences antifungal defenses in diverse rice cultivars (2019), Plant J., 101, 1103-1117 .
Organisms: Oryza sativa
Substrates and products: S-adenosyl-L-methionine + (2S)-naringenin -> S-adenosyl-L-homocysteine + (2S)-sakuranetin
KM: 1.15 mM for (2S)-naringenin (cultivar Kassalath, pH 9.5, 30°C); 1.38 mM for (2S)-naringenin (cultivar Nipponbare, pH 9.5, 30°c); 4.27 mM for S-adenosyl-L-methionine (cultivar Nipponbare, pH 9.5, 30°c); 19.3 mM for S-adenosyl-L-methionine (cultivar Kassalath, pH 9.5, 30°C)
kcat: 3.03 s-1 for S-adenosyl-L-methionine (cultivar Kassalath, pH 9.5, 30°C); 26 s-1 for S-adenosyl-L-methionine (cultivar Nipponbare, pH 9.5, 30°C)
Function: physiological function (leaves of rice cultivar Nipponbare predominantly accumulate the phytoalexin sakuranetin after jasmonic acid induction. The Kasalath cultivar accumulates only low amounts of sakuranetin. Both NOMT expression and NOMT enzymatic activity are lower in Kasalath than in Nipponbare. A proline to threonine substitution in Kasalath relative to Nipponbare NOMT is the main cause of the lower enzymatic activity. The relative amounts of naringenin and sakuranetin may provide protection against specific pathogen profiles in different rice-growing environments. Naringenin is more effective against bacterial pathogens and sakuranetin is more effective against fungal pathogens)
Source tissue: leaf
Variants: domain swapping experiments between Nipponbare and Kasalath NOMT genes. The replacement of the Kasalath O-methyltransferase domain with the Nipponbare domain increases the enzyme activity to the level of the Nipponbare enzyme; T130P (mutation in cultivar Kassalth gene to match the corresonding residue in cultivar Nipponbare. Mutant shows activity comparable to Nipponbare NOMT)
Cloning: expression in Escherichia coli

Zhao, Y.; Hu, J.; Zhou, Z.; Li, L.; Zhang, X.; He, Y.; Zhang, C.; Wang, J.; Hong, G. Biofortified rice provides rich sakuranetin in endosperm (2024), Rice (N.Y.), 17, 19.
Organisms: Oryza sativa Japonica Group
Protein: Os12g0240900 (Q0IP69)
Source tissue: seed
Application: nutrition (availability of sakuranetin as a nutraceutical or pharmaceutical agent in seed of transgenic rice. Rice seeds in which promoter of an endosperm-specific glutelin gene OsGluD-1 drives the expression of naringenin 7-O-methyltransferase accumulate remarkable sakuranetin at the mature stage, and higher at the filling stage. The modification does not change soluble sugars, total amino acids, total flavonoids, amylose, total protein, and free amino acid content in rice. The phenotypes of the transgenic plant such as grain width, grain length, and 1000-grain weight exhibit no significant differences from the wild-type)